Candidate Homo sapiens genes, from OCR of the figure and alias matching: INS, IGF1, POR, MOS, CDK2, CD2, MYT1, BUB1, PLK1, C2, REC8, STAG3, SMC3

Caption: The oocyte meiosis signaling pathway, with genes detected in ovary and testis transcriptomes. Rectangular nodes correspond to genes or gene families and their color indicates mRNA expression (red means up-regulated, green means down-regulated, blue means contains both up-regulated and down-regulated, white means not differentially expressed)
Paper: Full-Length Transcriptome Sequencing and Comparative Transcriptomics Reveal the Molecular Mechanisms Underlying Gonadal Development in Sleepy Cod (Oxyeleotris lineolata). Jiajia Fan, et al. Biology (Basel). 2025 Mar;14(3). PMC11940265, F5
Pathway figure: Oocyte meiosis signaling pathway, with genes detected in ovary and testis transcriptomes
